A drug

[Properties]
* Component: (Codeine phosphate | Codeine), (Promethazine hydrochloride | Promethazine)

[Efficacy]
* Antitussive

This drug is Codeine and promethazine.
KEGG drug D11852

[Products]
* PROMETHAZINE HYDROCHLORIDE AND CODEINE PHOSPHATE (ATLANTIC BIOLOGICALS CORP.)

[Classification]
* USP drug classification > Respiratory Tract/Pulmonary Agents > Cold-Cough > Promethazine Hydrochloride/ Codeine Phosphate

[Comment]
* Product: D11852<US>
